Reaction: H+ + NADPH + O2 + ent-7alpha-Hydroxykaur-16-en-19-oic acid <-> H2O + NADP+ + 6beta,7beta-Dihydroxykaurenoic acid (SABIO-RK)
Pathways: Biosynthesis of secondary metabolites; Diterpenoid biosynthesis
KEGG Reaction: R06296